SynGO synapse annotation of Rmdn3
Organism: Rattus norvegicus
Type: Gene Ontology causal activity model
Rationale: protein tyrosine phosphatase-interacting protein 51 (PTPIP51, gene RMDN3) is a known mitochondrial membrane protein (PMID:26899735). Figure 1: SIM super-resolution microscopy of cultured rat hippocampal neurons showed PTPIP51 localized to the postsynaptic compartment (identified by immunostaining for dendrites with MAP2 and PSD95/DLG4). Figure 1e: VAPB and PTPIP51 are present in synaptoneurosome biochemical fractions prepared from rat brain.. Experimental description: M&M: "Hippocampal neurons were obtained from embryonic day 18 rat embryos and cultured in Neurobasal medium ..." antibody: "Rabbit and rat antibodies to VAPB and PTPIP51 were as described [9]. PMID:22131369 Rabbit anti-PTPIP51 and chicken anti-MAP 2 were from Gentex."
Gene products: Rmdn3

Annotated activities:
1. activity of Rmdn3 [cell fractionation, cell-based assay, immunodetection assay, qualitative western immunoblotting, super-resolution microscopy: PMID 30841933]
   occurs in: postsynapse (part of glutamatergic synapse (part of hippocampal formation)) [PMID 30841933]